TyrR regulon
Photobacterium profundum SS9, RegPrecise 3

Biological process: Aromatic amino acid metabolism
Effector: Tyrosine; Phenylalanine
Regulator family: TyrR
Regulator locus tag: PBPRA2434
Regulog: TyrR - Vibrionales
Regulator type: Transcription factor
Regulation mode: activator (repressor)
Size: 11 genes in 6 operons
Method: comparative genomics reconstruction; positions are relative to the first gene's start codon

Regulated operons:
Operon COG1284
  Site: ATGTAAAAAAATCATTACAG at -106 (score 5.7)
  COG1284 (PBPRA0794): Conserved hypothetical protein
Operon aroF-tyrA
  Site: GTGTAAACTTAAGTTTACGA at -171 (score 5.2)
  aroF (PBPRA3026): 2-keto-3-deoxy-D-arabino-heptulosonate-7-phosphate synthase (EC 2.5.1.54)
  tyrA (PBPRA3025): Chorismate mutase I (EC 5.4.99.5) / Cyclohexadienyl dehydrogenase (EC 1.3.1.12)(EC 1.3.1.43)
Operon COG0733
  Site: CTGTACATAATAGTTTACAG at -74 (score 5.4)
  COG0733 (PBPRA2512): Predicted 4-Hydroxyphenylpyruvate transporter, SNF family
Operon phhA-phhB
  Site: ATGTAAAATTTATGTTACAC at -243 (score 5.7)
  phhA (PBPRB1164): Phenylalanine-4-hydroxylase (EC 1.14.16.1)
  phhB (PBPRB1163): Pterin-4-alpha-carbinolamine dehydratase (EC 4.2.1.96)
Operon hmgA-hmgC-hmgB-acsA
  Sites: GTGTAACATAAATTTTACAT at -321 (score 5.7); ATGTAAAATATTCAACACAC at -164 (score 4.3)
  hmgA (PBPRB1165): Homogentisate 1,2-dioxygenase (EC 1.13.11.5)
  hmgC (PBPRB1166): Fumarylacetoacetase (EC 3.7.1.2)
  hmgB (PBPRB1167): Maleylacetoacetate isomerase (EC 5.2.1.2)
  acsA (PBPRB1168): Acetoacetyl-CoA synthetase (EC 6.2.1.16)
Operon tyrP
  Sites: ATGTAAATATAAGTTTACAT at -224 (score 6); GTGTAAAGTTTTATGAACAT at -37 (score 4.5)
  tyrP (PBPRA2465): tyrosine-specific transport protein
